Curated chemical-gene interactions, Comparative Toxicogenomics Database
Organism: organism not stated

Interactions in context:
- the compound binds to and results in decreased activity of GRM5 protein (PMID 20452425)

Compound: fenobam (MeSH C032794)
